Pathway figure: Cryptotanshinone Inhibits the Growth of HCT116 Colorectal Cancer Cells Through Endoplasmic Reticulum Stress-Mediated Autophagy
Paper: Cryptotanshinone Inhibits the Growth of HCT116 Colorectal Cancer Cells Through Endoplasmic Reticulum Stress-Mediated Autophagy. Xiaojing Fu, et al. Front Pharmacol. 2021;12:653232. PMC8248532, F8
Text mining of the figure suggests these Homo sapiens genes: ATG12, ME1, AGL

Caption: In the treatment of HCT116 cells by CPT, the apoptosis pathway is activated, which is associated with endoplasmic reticulum stress, and autophagy. CPT, cryptotanshinone.
